Automatic matches of the figure's words to Homo sapiens gene names (unchecked): FNDC5, IL1A, IL1B, IL6, TNF, GPX1, GPX2, GPX3, GPX4, GPX5, GPX6, GPX7, GPX8, SOD1, SOD2, SOD3, IL10, TGFB1, TGFB2, TGFB3

Caption: Irisin and Treg Cells in Neuroinflammation and Neuroprotection: Reducing Inflammation and Enhancing Antioxidant Defense. Irisin inhibits the release of inflammatory factors such as TNF-α, IL-1β and IL-6 in the central nervous system (CNS), thereby reducing neuroinflammation and protecting neurons from damage. The synergistic action of Irisin and Treg cells enhances immunosuppressive capabilities. Treg cells secrete anti-inflammatory cytokines IL-10 and TGF-β, further suppressing excessive immune responses and contributing to a neuroprotective environment. Additionally, Irisin increases the expression of antioxidants like SOD, GPx and GR, enhancing cellular antioxidant capacity and mitigating oxidative stress to neurons. This dual action of direct inhibition of cytokine release and modulation of intracellular signaling pathways positions Irisin as a promising candidate for therapeutic interventions in neurodegenerative diseases
Paper: Irisin-Treg crosstalk: unveiling a mechanism in neural cognitive regulation. Renshu Zhan, et al. Ann Med. 2025 Nov 30;57(1). PMC12671412, F4
Pathway figure: Irisin and Treg Cells in Neuroinflammation and Neuroprotection: Reducing Inflammation and Enhancing Antioxidant Defense
